Curated chemical-gene interactions, Comparative Toxicogenomics Database
Organism: Mus musculus

The compound results in decreased activity of protein:
- Thbs1 (PMID 35357534)

Interactions in context:
- the compound inhibits the reaction [senecionine results in increased expression of MMP9 mRNA] (PMID 35357534)
- the compound inhibits the reaction [senecionine results in increased expression of THBS1 mRNA] (PMID 35357534)

Effects on cell and tissue processes:
- the compound inhibits the reaction [senecionine results in increased post-translational protein modification], in Serum (PMID 35357534)
- the compound inhibits the reaction [[senecionine results in increased post-translational protein modification] which results in increased abundance of Pyrrolizidine Alkaloids], in Serum (PMID 35357534)

Compound: Leu-Ser-Lys-Leu peptide (MeSH C487834)
